Reaction: NADH + H+ + 3-Methoxybenzaldehyde <-> NAD+ + 3-Methoxybenzyl alcohol (SABIO-RK)
MetaNetX Reaction: MNXR130065